Caption: Biosynthetic pathway of argolaphos.
Paper: Biosynthesis of Argolaphos Illuminates the Unusual Biochemical Origins of Aminomethylphosphonate and Nε-Hydroxyarginine Containing Natural Products. Yeying Zhang, et al. J Am Chem Soc. ;144(22):9634-9644. PMC9284158, F5
Pathway figure: Biosynthesis of Argolaphos Illuminates the Unusual Biochemical Origins of Aminomethylphosphonate and NE-Hydroxyarginine Containing Natural Products
